6-Ketoprostaglandin F1 alpha
Bos taurus, Comparative Toxicogenomics Database, MeSH D015121

Interactions in context:
- [EDN1 protein co-treated with Arachidonic Acid] results in decreased abundance of 6-Ketoprostaglandin F1 alpha (PMID 18809207)
- EDN1 protein results in decreased abundance of 6-Ketoprostaglandin F1 alpha (PMID 18809207)
